ARNT (aryl hydrocarbon receptor nuclear translocator)
Homo sapiens, PhosphoSitePlus regulatory sites

Protein type: DNA-binding; Motility/polarity/chemotaxis; Transcription factor
UniProt: P27540

Modified sites with a known effect (1):
- S77 phosphorylation: DKERFARsDDEQSSA | function: protein stabilization; molecular association, regulation; intracellular localization; activity, inhibited | process: transcription, induced; signaling pathway regulation; transcription, inhibited | protein binding: ARNT (induced) | PMID 16129408; 34912030; 35290121
